Organism: Pseudomonas aeruginosa PAO1
General function: Involved in transferase activity
Specific function: UDP-3-O-(3-hydroxytetradecanoyl)glucosamine + (R)-3-hydroxytetradecanoyl-[acyl-carrier-protein] = UDP-2,3-bis(3- hydroxytetradecanoyl)glucosamine + [acyl-carrier-protein]

## Reactions
UDP-2,3-Bis(3-hydroxytetradecanoyl)glucosamine + Acyl-carrier protein + (3R)-3-Hydroxytetradecanoyl-[acyl-carrier protein] <=> UDP-3-O-(3-Hydroxytetradecanoyl)-D-glucosamine + (3R)-3-Hydroxytetradecanoyl-[acyl-carrier protein] + Acyl-carrier protein
(R)-3-Hydroxytetradecanoyl-[acyl-carrier protein] + UDP-3-O-(3-Hydroxytetradecanoyl)-D-glucosamine => acyl carrier protein + Hydrogen ion + UDP-2,3-Bis(3-hydroxytetradecanoyl)glucosamine

## Metabolites
3-Hydroxymyristic acid; Hydrogen ion; UDP-2,3-Bis(3-hydroxytetradecanoyl)glucosamine; UDP-2,3-bis(O-(3R)-3-Hydroxymyristoyl)-alpha-D-glucosamine; UDP-2-N,3-O-bis[(3R)-3-hydroxytetradecanoyl]-α-D-glucosamine; UDP-3-O-(3-Hydroxytetradecanoyl)-D-glucosamine

## Gene Ontology
Function: catalytic activity; transferase activity; transferase activity, transferring acyl groups; transferase activity, transferring acyl groups other than amino-acyl groups
Process: lipid A biosynthetic process; metabolic process; organophosphate metabolic process; phospholipid biosynthetic process; phospholipid metabolic process

Protein: UDP-3-O-[3-hydroxymyristoyl] glucosamine N-acyltransferase (lpxD, PA3646); also called Protein firA, Rifampicin resistance protein